Pathway: L-threonine biosynthesis
Organism: Photorhabdus laumondii subsp. laumondii (strain DSM 15139 / CIP 105565 / TT01) (Photorhabdus luminescens subsp. laumondii)

Class: Amino-acid biosynthesis

Sub-pathway: L-threonine from L-aspartate
Step 4 of 5: Homoserine kinase, gene thrB (plu0564), UniProt Q7N8Z5, EC 2.7.1.39
  L-homoserine + ATP = O-phospho-L-homoserine + ADP + H(+) [RHEA:13985]
  Location: Cytoplasm
  Function: Catalyzes the ATP-dependent phosphorylation of L-homoserine to L-homoserine phosphate.
  Evidence for the pathway: by sequence model
